# Acetyl-coenzyme A synthetase, cytoplasmic (gene ACSS2, UniProt Q9NR19, HMDBP00037, locus 20q11.22); also called ACS, AceCS, Acetate--CoA ligase, Acetyl-CoA synthetase, Acyl-CoA synthetase short-chain family member 2, Acyl-activating enzyme

Organism: Homo sapiens
Type: enzyme
EC: 6.2.1.1, 6.2.1.-, 6.2.1.17
Location: Cytoplasm
General function: Involved in acetate-CoA ligase activity
Specific function: Activates acetate so that it can be used for lipid synthesis or for energy generation.
Domains: AMP-binding (PF00501)

## Reactions
reaction R00235 (experimental data)
reaction R00236 (experimental data)
reaction R00316 (experimental data)
reaction R00926 (experimental data)
reaction R01354 (experimental data)

## Associated metabolites
Acetic acid; Acetyl-CoA; Adenosine triphosphate; Coenzyme A; Adenosine monophosphate; Pyrophosphate; Acetyl adenylate; Propinol adenylate; Propionyl-CoA; Propionic acid

## Pathways
Disulfiram Action Pathway (SMP00429); Ethanol Degradation (SMP00449); Glycolysis / Gluconeogenesis (map00010); Leigh Syndrome (SMP00196); Primary hyperoxaluria II, PH2 (SMP00558); Propanoate metabolism (map00640); Pyruvate Decarboxylase E1 Component Deficiency (PDHE1 Deficiency) (SMP00334); Pyruvate Dehydrogenase Complex Deficiency (SMP00212); Pyruvate kinase deficiency (SMP00559); Pyruvate metabolism (map00620); Pyruvate metabolism (map00620)

## Gene Ontology
Biological process: xenobiotic metabolic process; acetyl-CoA biosynthetic process from acetate; ethanol oxidation; lipid biosynthetic process
Cellular component: cytosol; nucleus
Function: binding; catalytic activity; nucleoside binding; purine nucleoside binding; adenyl nucleotide binding; adenyl ribonucleotide binding; ligase activity; ligase activity, forming carbon-sulfur bonds; coa-ligase activity; amp binding; acetate-coa ligase activity
Molecular function: ATP binding; acetate-CoA ligase activity; AMP binding
Process: metabolic process

## References
PMID 15489334, PMID 19608861, PMID 18669648, PMID 18088087, PMID 19413330, PMID 11780052, PMID 10843999